Organism: Homo sapiens
Source: CollecTRI2
Regulator class: transcription cofactor
Content: signed links from curated resources and from text mining of abstracts (ExTRI2); counts in brackets are statements of an increase or a decrease

Activated targets (20):
- AHRR (aryl hydrocarbon receptor repressor): ExTRI2; PMID 20829355, 27080473
- TRH (thyrotropin releasing hormone): ExTRI2 (2 up, 1 down); PMID 18679634, 16936638
- PBRM1 (polybromo 1): ExTRI2; PMID 11891928
- BIRC5 (baculoviral IAP repeat containing 5): ExTRI2; PMID 21454573
- IL2 (interleukin 2): ExTRI2; PMID 25245034
- SSTR2 (somatostatin receptor 2): ExTRI2; PMID 30447469, 26586796
- ARNT (aryl hydrocarbon receptor nuclear translocator): ExTRI2 (2 up, 0 down); PMID 19850893, 20709796
- CYP1A1 (cytochrome P450 family 1 subfamily A member 1): ExTRI2 (2 up, 1 down); PMID 9083006, 20829355, 16085934
- CDKN2A (cyclin dependent kinase inhibitor 2A): ExTRI2; PMID 34588620
- TGM2 (transglutaminase 2): ExTRI2; PMID 32704090
- CYP1B1 (cytochrome P450 family 1 subfamily B member 1): ExTRI2 (3 up, 0 down); PMID 20829355, 27080473
- CDH17 (cadherin 17): ExTRI2; PMID 35347323
- PLAGL1 (PLAG1 like zinc finger 1): ExTRI2 (4 up, 0 down); PMID 22659247, 30447469, 32251713, 23270713
- APOA1 (apolipoprotein A1): ExTRI2; PMID 10657568
- GNAI2 (G protein subunit alpha i2): ExTRI2; PMID 32856736
- AHR (aryl hydrocarbon receptor): ExTRI2, TRRUST (10 up, 2 down); PMID 11469723, 11005382, 10692406, 16988012, 18787049, 14730974, 32251713, 16085934 and 8 more
- CYP1A2 (cytochrome P450 family 1 subfamily A member 2): ExTRI2 (2 up, 0 down); PMID 20829355
- SSTR3 (somatostatin receptor 3): ExTRI2; PMID 29455389
- STX3 (syntaxin 3): ExTRI2; PMID 33192329
- BCL6 (BCL6 transcription repressor): ExTRI2 (6 up, 1 down); PMID 6551993, 31042473

Repressed targets (34):
- MTOR (mechanistic target of rapamycin kinase): ExTRI2; PMID 32251713
- ZHX2 (zinc fingers and homeoboxes 2): ExTRI2; PMID 37419684
- ACTA1 (actin alpha 1, skeletal muscle): ExTRI2; PMID 37419684
- GCG (glucagon): ExTRI2; PMID 26908609
- FN1 (fibronectin 1): ExTRI2; PMID 37419684
- MEF2C (myocyte enhancer factor 2C): ExTRI2; PMID 32303334
- HDAC4 (histone deacetylase 4): ExTRI2; PMID 32303334
- GREB1 (growth regulating estrogen receptor binding 1): ExTRI2, TRRUST, SIGNOR (0 up, 5 down); PMID 21984905
- RET (ret proto-oncogene): ExTRI2; PMID 34588620, 20956458
- GGH (gamma-glutamyl hydrolase): ExTRI2; PMID 23702468, 27080473
- NFKB2 (nuclear factor kappa B subunit 2): TRRUST; PMID 21984905
- GH1 (growth hormone 1): ExTRI2; PMID 32821937
- RSF1 (remodeling and spacing factor 1): ExTRI2, TRRUST (0 up, 2 down); PMID 21984905
- MIR145 (microRNA 145): ExTRI2; PMID 32856736
- PAM (peptidylglycine alpha-amidating monooxygenase): ExTRI2; PMID 28171693
- IRF7 (interferon regulatory factor 7): ExTRI2 (0 up, 4 down); PMID 38043800, 25911105
- NPPA (natriuretic peptide A): ExTRI2; PMID 32303334
- MIR34A (microRNA 34a): ExTRI2 (0 up, 2 down); PMID 32856736
- TFF1 (trefoil factor 1): ExTRI2, TRRUST, SIGNOR (0 up, 8 down); PMID 21984905
- TGFB1 (transforming growth factor beta 1): ExTRI2; PMID 37419684
- MAPK1 (mitogen-activated protein kinase 1): ExTRI2; PMID 37419684
- MMP2 (matrix metallopeptidase 2): ExTRI2; PMID 37419684
- CAMK2G (calcium/calmodulin dependent protein kinase II gamma): ExTRI2 (1 up, 4 down); PMID 37419684, 14556649, 11055979, 9613610
- ESR1 (estrogen receptor 1): ExTRI2, SIGNOR (1 up, 4 down); PMID 21984905
- SNAI1 (snail family transcriptional repressor 1): ExTRI2; PMID 37419684
- VIM (vimentin): ExTRI2; PMID 37419684
- KCNN4 (potassium calcium-activated channel subfamily N member 4): ExTRI2; PMID 19808479
- APAF1 (apoptotic peptidase activating factor 1): ExTRI2; PMID 19910549
- GDNF (glial cell derived neurotrophic factor): ExTRI2 (1 up, 1 down); PMID 34588620
- AURKA (aurora kinase A): ExTRI2 (1 up, 2 down); PMID 18391981
- CCL5 (C-C motif chemokine ligand 5): ExTRI2; PMID 30867568
- UCP1 (uncoupling protein 1): ExTRI2; PMID 28722204
- NR3C1 (nuclear receptor subfamily 3 group C member 1): ExTRI2; PMID 19375531
- SMAD2 (SMAD family member 2): ExTRI2; PMID 37419684

Targets with no sign in the literature, given a negative sign by the database's default rules (6):
- FER (FER tyrosine kinase): ExTRI2; PMID 21812522
- HSPA1B (heat shock protein family A (Hsp70) member 1B): ExTRI2; PMID 22277447
- IGF1 (insulin like growth factor 1): ExTRI2; PMID 34588620
- IL6 (interleukin 6): ExTRI2; PMID 30447469
- PDE2A (phosphodiesterase 2A): ExTRI2; PMID 17329248
- STAT3 (signal transducer and activator of transcription 3): ExTRI2; PMID 30447469

Regulator: AIP (AHR interacting HSP90 co-chaperone)
